SCH772984
Type: synthetic organic

Targets:
1. mitogen-activated protein kinase 1 [MAPK1] (inhibitor, inhibition, selective; pIC50 8.4; human; PMID 23614898)
2. mitogen-activated protein kinase 1 [MAPK1] (inhibitor, inhibition, selective; pIC50 9.0; human; PMID 23614898)